A glycan

Properties:
* Mass: 691.6
* Composition: (Gal)1 (GlcNAc)1 (LFuc)1 (Man)1

This glycan is (Gal)1 (GlcNAc)1 (LFuc)1 (Man)1.
KEGG glycan G03332

Cross-references:
* CCSD
* GlyTouCan: G54310EW
* JCGGDB: JCGG-STR010119
